Phenylpropanoid biosynthesis in Nicotiana tabacum (Common tobacco)

Class: Aromatic compound metabolism

Member: Probable cinnamyl alcohol dehydrogenase 1, gene CAD14, UniProt P30359, EC 1.1.1.195
  (E)-cinnamaldehyde + NADPH + H(+) => (E)-cinnamyl alcohol + NADP(+) [RHEA:10392]
  (E)-coniferaldehyde + NADPH + H(+) => (E)-coniferol + NADP(+) [RHEA:22444]
  (E)-sinapaldehyde + NADPH + H(+) => (E)-sinapyl alcohol + NADP(+) [RHEA:45704]
  (E)-4-coumaraldehyde + NADPH + H(+) => (E)-4-coumaroyl alcohol + NADP(+) [RHEA:45724]
  (E)-caffeyl aldehyde + NADPH + H(+) => (E)-caffeyl alcohol + NADP(+) [RHEA:45728]
  Cofactors: Zn(2+)
  Evidence for the pathway: by similarity
Member: Probable cinnamyl alcohol dehydrogenase 2, gene CAD19, UniProt P30360, EC 1.1.1.195
  (E)-cinnamaldehyde + NADPH + H(+) => (E)-cinnamyl alcohol + NADP(+) [RHEA:10392]
  (E)-coniferaldehyde + NADPH + H(+) => (E)-coniferol + NADP(+) [RHEA:22444]
  (E)-sinapaldehyde + NADPH + H(+) => (E)-sinapyl alcohol + NADP(+) [RHEA:45704]
  (E)-4-coumaraldehyde + NADPH + H(+) => (E)-4-coumaroyl alcohol + NADP(+) [RHEA:45724]
  (E)-caffeyl aldehyde + NADPH + H(+) => (E)-caffeyl alcohol + NADP(+) [RHEA:45728]
  Cofactors: Zn(2+)
  Function: Involved in lignin biosynthesis. Catalyzes the final step specific for the production of lignin monomers. Catalyzes the NADPH-dependent reduction of coniferaldehyde, 5-hydroxyconiferaldehyde, sinapaldehyde, 4-coumaraldehyde and caffeyl aldehyde to their respective alcohols.
  Evidence for the pathway: by similarity
Member: Caffeoyl-CoA O-methyltransferase 1, gene CCOAOMT1, UniProt O24144, EC 2.1.1.104
  (E)-caffeoyl-CoA + S-adenosyl-L-methionine = (E)-feruloyl-CoA + S-adenosyl-L-homocysteine + H(+) [RHEA:16925]
  Cofactors: Mg(2+)
Member: Caffeoyl-CoA O-methyltransferase 2, gene CCOAOMT2, UniProt O24149, EC 2.1.1.104
  (E)-caffeoyl-CoA + S-adenosyl-L-methionine = (E)-feruloyl-CoA + S-adenosyl-L-homocysteine + H(+) [RHEA:16925]
  Cofactors: Mg(2+)
Member: Caffeoyl-CoA O-methyltransferase 3, gene CCOAOMT3, UniProt O24150, EC 2.1.1.104
  (E)-caffeoyl-CoA + S-adenosyl-L-methionine = (E)-feruloyl-CoA + S-adenosyl-L-homocysteine + H(+) [RHEA:16925]
  Cofactors: Mg(2+)
  Function: Methylates caffeoyl-CoA to feruloyl-CoA and 5-hydroxyferuloyl-CoA to sinapoyl-CoA. Plays a role in the synthesis of feruloylated polysaccharides. Involved in the reinforcement of the plant cell wall. Also involved in the responding to wounding or pathogen challenge by the increased formation of cell wall-bound ferulic acid polymers. Also methylates free caffeic and 5-hydroxyferulic acids.
Member: Caffeoyl-CoA O-methyltransferase 4, gene CCOAOMT4, UniProt O24151, EC 2.1.1.104
  (E)-caffeoyl-CoA + S-adenosyl-L-methionine = (E)-feruloyl-CoA + S-adenosyl-L-homocysteine + H(+) [RHEA:16925]
  Cofactors: Mg(2+)
Member: Caffeoyl-CoA O-methyltransferase 5, gene CCOAOMT5, UniProt O04899, EC 2.1.1.104
  (E)-caffeoyl-CoA + S-adenosyl-L-methionine = (E)-feruloyl-CoA + S-adenosyl-L-homocysteine + H(+) [RHEA:16925]
  Cofactors: Mg(2+)
  Function: Methylates caffeoyl-CoA to feruloyl-CoA and 5-hydroxyferuloyl-CoA to sinapoyl-CoA. Plays a role in the synthesis of feruloylated polysaccharides. Involved in the reinforcement of the plant cell wall. Also involved in the responding to wounding or pathogen challenge by the increased formation of cell wall-bound ferulic acid polymers. Methylates 5-hydroxyferulolyl-CoA more efficiently than caffeoyl-CoA.
Member: Caffeoyl-CoA O-methyltransferase 6, gene CCOAOMT6, UniProt Q42945, EC 2.1.1.104
  (E)-caffeoyl-CoA + S-adenosyl-L-methionine = (E)-feruloyl-CoA + S-adenosyl-L-homocysteine + H(+) [RHEA:16925]
  Cofactors: Mg(2+)
  Function: Methylates caffeoyl-CoA to feruloyl-CoA and 5-hydroxyferuloyl-CoA to sinapoyl-CoA. Plays a role in the synthesis of feruloylated polysaccharides. Involved in the reinforcement of the plant cell wall. Also involved in the responding to wounding or pathogen challenge by the increased formation of cell wall-bound ferulic acid polymers. Methylates almost exclusively caffeoyl-CoA.
Member: Feruloyl-CoA thioesterase, UniProt P82150, EC 3.1.2.-
